General synthetic pathway to generate products
N-butylphthalide (NBP) and ligustrazine (TMP) triazole hybrids target the KEAP1-NRF2 pathway to inhibit ferroptosis and exert brain neuroprotectivity. Guangyu Li, et al. Redox Biol. 2025 Oct;86(NA). PMC12398878, S1

General synthetic pathway to generate products. Reaction conditions: (i) HNO3, H2SO4, 0 °C; (ii) 10 % Pd/C, H2, rt; (iii) NaNO2, HCl/HBr, NaI/CuBr/CuCl, rt; (iv) KOH, 60 °C; HCl, 0 °C; (v) chloroacetyl chloride, DMAP, Et3N, rt; (vi) propargylamine, TBTU, DIPEA, dichloromethane, rt; (vii) NBS, BPO, 80 °C; (viii) NaN3, CH3CN, 60 °C; (ix) CuTC, dichloromethane, rt; (x) THF, Cs2CO3, secondary amines, 80 °C

Text mining of the figure suggests these Homo sapiens genes: NUBP1, TP63, COASY, EMP1, COX8A, KL
